Regulon: CD1503 regulon
Organism: Clostridium hiranonis DSM 13275
Source: RegPrecise 3
Regulator type: Transcription factor
Size: 3 genes in 1 operons
Method: comparative genomics reconstruction; positions are relative to the first gene's start codon
Biological process: Multidrug resistance; Multidrug efflux
Regulator family: GntR/Others
Regulator locus tag: CLOHIR_01288
Regulog: CD1503 - Clostridia-2

Regulated operons:
Operon CD1503-lp_2743-lp_2744
  Site: AGGAGTTAGTTACTTGACTAACTAACCAAT at -68 (score 6.3)
  CD1503 (CLOHIR_01288): Transcriptional regulator, GntR family
  lp_2743 (CLOHIR_01289): ABC-type multidrug transport system, ATPase component
  lp_2744 (CLOHIR_01290): ABC-type multidrug transport system, permease component
